Organism: Homo sapiens

Regulation collected from pathway and interaction resources:
Signalling regulators without a cited paper, each acts on [this gene product]: PRKACA, PRKX, PRKY [PhosphoSite, phosphoELM]
AR (Androgen receptor) regulates transcription of [this gene product] [HTRIdb; PMID 20610535]
E2F4 (Transcription factor E2F4) regulates transcription of [this gene product] [HTRIdb; PMID 17531812]
hsa-miR-27a targets the mRNA of [this gene product] [miRTarBase; PMID 33910455]
Phosphorylation at Ser202 by PRKACA [PhosphoSite, phosphoELM]; PRKX [PhosphoSite, phosphoELM]; PRKY [PhosphoSite, phosphoELM]

Intercellular roles and location: intracellular

Target: GFPT2
Identifier: O94808
Protein name: Glutamine--fructose-6-phosphate aminotransferase [isomerizing] 2